RHEA:47204: estrone + reduced [NADPH--hemoprotein reductase] + O2 = 16alpha-hydroxyestrone + oxidized [NADPH--hemoprotein reductase] + H2O + H(+)

Left side:
- estrone: CHEBI:17263; formula C18H22O2, charge 0; SMILES C[C@]12CC[C@@H]3c4ccc(O)cc4CC[C@H]3[C@@H]1CCC2=O
- reduced [NADPH--hemoprotein reductase]: GENERIC:11964; reactive part FMNH2 (CHEBI:57618)
- O2 [dioxygen]: CHEBI:15379; formula O2, charge 0; SMILES O=O
Right side:
- 16alpha-hydroxyestrone [16α-hydroxyestrone]: CHEBI:776; formula C18H22O3, charge 0; SMILES C[C@]12CC[C@@H]3c4ccc(O)cc4CC[C@H]3[C@@H]1C[C@@H](O)C2=O
- oxidized [NADPH--hemoprotein reductase]: GENERIC:11965; reactive part FMN (CHEBI:58210)
- H2O [water]: CHEBI:15377; formula H2O, charge 0; SMILES O
- H(+) [hydron]: CHEBI:15378; formula H, charge 1; SMILES [H+]
Reaction SMILES (left to right): [H][C@@]12CCC3=C(C=CC(O)=C3)[C@@]1([H])CC[C@]1(C)C(=O)CC[C@@]21[H].CC1=C(C)C=C2C(=C1)NC1=C(NC(=O)NC1=O)N2C[C@H](O)[C@H](O)[C@H](O)COP(=O)([O-])[O-].O=O>>[H][C@@]12CCC3=C(C=CC(O)=C3)[C@@]1([H])CC[C@]1(C)C(=O)[C@H](O)C[C@@]21[H].CC1=C(C)C=C2C(=C1)/N=C1/C(=O)[N-]C(=O)N=C1N2C[C@H](O)[C@H](O)[C@H](O)COP(=O)([O-])[O-].[H]O[H].[H+]
Status: approved, chemically balanced.
Gene Ontology function: GO:0101020 estrogen 16-alpha-hydroxylase activity

Enzymes curated in Swiss-Prot (15 proteins, 12 organisms):
- Homo sapiens (Human): CYP1A1, Cytochrome P450 1A1 (P04798; physiological direction left-to-right; experimental; PMID:12865317, PMID:14559847); CYP3A4, Cytochrome P450 3A4 (P08684; physiological direction left-to-right; experimental; PMID:12865317, PMID:14559847); CYP2C8, Cytochrome P450 2C8 (P10632; physiological direction left-to-right; experimental; PMID:14559847); CYP3A7, Cytochrome P450 3A7 (P24462; physiological direction left-to-right; experimental; PMID:12865317, PMID:14559847)
- Balaenoptera acutorostrata (Common minke whale) (Balaena rostrata): CYP1A1, Cytochrome P450 1A1 (Q3LFU0; physiological direction left-to-right; by similarity)
- Canis lupus familiaris (Dog) (Canis familiaris): CYP1A1, Cytochrome P450 1A1 (P56590; physiological direction left-to-right; by similarity)
- Cavia porcellus (Guinea pig): CYP1A1, Cytochrome P450 1A1 (Q06367; physiological direction left-to-right; by similarity)
- Felis catus (Cat) (Felis silvestris catus): CYP1A1, Cytochrome P450 1A1 (Q5KQT7; physiological direction left-to-right; by similarity)
- Macaca fascicularis (Crab-eating macaque) (Cynomolgus monkey): CYP1A1, Cytochrome P450 1A1 (P33616; physiological direction left-to-right; by similarity)
- Macaca mulatta (Rhesus macaque): CYP1A1, Cytochrome P450 1A1 (Q6GUR1; physiological direction left-to-right; by similarity)
- Mesocricetus auratus (Golden hamster): CYP1A1, Cytochrome P450 1A1 (Q00557; physiological direction left-to-right; by similarity)
- Mus musculus (Mouse): Cyp1a1, Cytochrome P450 1A1 (P00184; physiological direction left-to-right; by similarity)
- Oryctolagus cuniculus (Rabbit): CYP1A1, Cytochrome P450 1A1 (P05176; physiological direction left-to-right; by similarity)
- Ovis aries (Sheep): CYP1A1, Cytochrome P450 1A1 (P56591; physiological direction left-to-right; by similarity)
- Rattus norvegicus (Rat): Cyp1a1, Cytochrome P450 1A1 (P00185; physiological direction left-to-right; by similarity)

Literature: PMID:12865317, PMID:14559847
